A biochemical reaction

Equation
ATP + Inosine <=> ADP + IMP

Compounds
* ATP (C00002, C10H16N5O13P3)
* ADP (C00008, C10H15N5O10P2)
* IMP (C00130, C10H13N4O8P)
* Inosine (C00294, C10H12N4O5)

Substrate-product pairs
* ATP / ADP (RC00002)
* IMP / Inosine (RC00017)

Pathways
* Purine metabolism (map00230)
* Metabolic pathways (map01100)
* Nucleotide metabolism (map01232)

The reaction described above: ATP:inosine 5'-phosphotransferase
KEGG reaction R01131

Enzymes
* inosine kinase (EC 2.7.1.73)

Orthologs
* inosine kinase (gsk, K00892): E. coli gsk
* nucleoside kinase (K22026)

Cross-references
* RHEA: 21143
